# Gamma-glutamylcyclotransferase (GGCT, UniProt O75223)

Organism: Homo sapiens
EC: 2.3.2.4
Copies in the complex: 2

## Function
Catalyzes the formation of 5-oxoproline from gamma-glutamyl dipeptides and may play a significant role in glutathione homeostasis. Induces release of cytochrome c from mitochondria with resultant induction of apoptosis.

## Reactions catalysed
(5-L-Glutamyl)-L-amino acid => Pyroglutamic acid + L-Amino acid
(5-L-Glutamyl)-L-amino acid  => Pyroglutamic acid + L-amino acid
γ-Glutamylcysteine => L-Cysteine + Pyroglutamic acid